A human signalling or metabolic network element (an asterisk marks a variant)

Definition
(PB1F2,PB2) -| MAVS

Steps
(1) (PB1F2,PB2) inhibits MAVS.

Perturbants
- K19397 (PB1F2)  PB1F2; Influenza A virus protein PB1-F2
- K19388 (PB2)  PB2; Influenza A virus polymerase basic protein 2

Genes
- MAVS; mitochondrial antiviral signaling protein (GeneID 57506)

This network is IAV PB1-F2/PB2 to RIG-I-like receptor signaling pathway.
KEGG network element N00732, Homo sapiens
Type: Pathogen

Network maps
- RLR signaling (nt06519)
- Influenza A virus (IAV) (nt06170)

Pathways
- Influenza A (hsa05164)

Diseases
- Influenza (H00398)

References
- van de Sandt CE et al. Evasion of influenza A viruses from innate and adaptive immune responses. Viruses 4:1438-76 (2012) doi:10.3390/v4091438
- Varga ZT et al. The influenza virus protein PB1-F2 inhibits the induction of type I interferon at the level of the MAVS adaptor protein. PLoS Pathog 7:e1002067 (2011) doi:10.1371/journal.ppat.1002067
- Dudek SE et al. The influenza virus PB1-F2 protein has interferon antagonistic activity. Biol Chem 392:1135-44 (2011) doi:10.1515/BC.2011.174
- Graef KM et al. The PB2 subunit of the influenza virus RNA polymerase affects virulence by interacting with the mitochondrial antiviral signaling protein and inhibiting expression of beta interferon. J Virol 84:8433-45 (2010) doi:10.1128/JVI.00879-10
